Left side:
- cytidine(72) in tRNA(Thr): GENERIC:15878; reactive part CMP residue (CHEBI:82748, position 72)
- S-adenosyl-L-methionine [S-adenosyl-L-methionine zwitterion]: CHEBI:59789; formula C15H23N6O5S, charge 1; SMILES C[S+](CC[C@H]([NH3+])C(=O)[O-])C[C@H]1O[C@@H](n2cnc3c(N)ncnc32)[C@H](O)[C@@H]1O
Right side:
- 5-methylcytidine(72) in tRNA(Thr): GENERIC:15877; reactive part 5-methylcytidine 5'-phosphate residue (CHEBI:74483, position 72)
- S-adenosyl-L-homocysteine [S-adenosyl-L-homocysteine zwitterion]: CHEBI:57856; formula C14H20N6O5S, charge 0; SMILES Nc1ncnc2c1ncn2[C@@H]1O[C@H](CSCC[C@H]([NH3+])C(=O)[O-])[C@@H](O)[C@H]1O
- H(+) [hydron]: CHEBI:15378; formula H, charge 1; SMILES [H+]
Reaction SMILES (left to right): *O[C@H]1[C@@H](O)[C@H](N2C=CC(N)=NC2=O)O[C@@H]1COP(*)(=O)[O-].C[S+](CC[C@H]([NH3+])C(=O)[O-])C[C@H]1O[C@@H](N2C=NC3=C2N=CN=C3N)[C@H](O)[C@@H]1O>>*O[C@H]1[C@@H](O)[C@H](N2C=C(C)C(N)=NC2=O)O[C@@H]1COP(*)(=O)[O-].NC1=NC=NC2=C1N=CN2[C@@H]1O[C@H](CSCC[C@H]([NH3+])C(=O)[O-])[C@@H](O)[C@H]1O.[H+]
Status: approved, chemically balanced.

Enzymes curated in Swiss-Prot (3 proteins, 3 organisms):
- Homo sapiens (Human): NSUN6, tRNA (cytosine(72)-C(5))-methyltransferase NSUN6 (Q8TEA1; physiological direction left-to-right; experimental; PMID:26160102, PMID:27703015)
- Pyrococcus horikoshii (strain ATCC 700860 / DSM 12428 / JCM 9974 / NBRC 100139 / OT-3): PH1991, tRNA (cytosine(72)-C(5))-methyltransferase (O57712; physiological direction left-to-right; experimental; PMID:30541086)
- Mus musculus (Mouse): Nsun6, tRNA (cytosine(72)-C(5))-methyltransferase NSUN6 (Q7TS68; physiological direction left-to-right; by similarity)

Literature: PMID:30541086, PMID:26160102

These participants make up RHEA:21124: cytidine(72) in tRNA(Thr) + S-adenosyl-L-methionine = 5-methylcytidine(72) in tRNA(Thr) + S-adenosyl-L-homocysteine + H(+)
Gene Ontology function: GO:0016428 tRNA (cytidine-N5)-methyltransferase activity
Specific form of: cytidine(72) in tRNA + S-adenosyl-L-methionine = 5-methylcytidine(72) in tRNA + S-adenosyl-L-homocysteine + H(+) (RHEA:61988)
